Curated chemical-gene interactions, Comparative Toxicogenomics Database
Organism: Rattus norvegicus

The compound results in increased expression of protein:
- Ace2, Mas1 (PMID 28656296)
- Dhfr (PMID 17170375)

The compound results in increased expression of mRNA:
- Ace2 (PMID 19171689)
- Mas1 (PMID 28656296)

The compound results in decreased expression of protein modified form:
- Agt (PMID 19171689)

The compound results in decreased expression of protein:
- Cyba (PMID 17170375)

Interactions in context:
- the compound inhibits the reaction [Carbon Tetrachloride results in increased expression of ACTA2 protein] (PMID 24144775)
- the compound inhibits the reaction [Fish Oils inhibits the reaction [Carbon Tetrachloride results in increased expression of ACTA2 protein]] (PMID 24144775)
- [Pravastatin co-treated with the compound] results in increased phosphorylation of AKT1 protein (PMID 17170375)
- the compound inhibits the reaction [Aldosterone results in increased expression of IL18 mRNA] (PMID 18660453)
- the compound inhibits the reaction [Carbon Tetrachloride results in increased activity of MPO protein] (PMID 24144775)
- the compound inhibits the reaction [Fish Oils inhibits the reaction [Carbon Tetrachloride results in increased activity of MPO protein]] (PMID 24144775)
- the compound promotes the reaction [NOS3 protein binds to NOS3 protein] (PMID 17170375)
- the compound results in increased activity of and results in increased phosphorylation of NOS3 protein (PMID 17170375)
- Pravastatin promotes the reaction [the compound results in increased activity of and results in increased phosphorylation of NOS3 protein] (PMID 17170375)
- the compound inhibits the reaction [Carbon Tetrachloride results in increased expression of PDGFRB protein] (PMID 24144775)
- the compound inhibits the reaction [Fish Oils inhibits the reaction [Carbon Tetrachloride results in increased expression of PDGFRB protein]] (PMID 24144775)
- the compound inhibits the reaction [Carbon Tetrachloride results in increased expression of TGFB1 protein] (PMID 24144775)
- the compound inhibits the reaction [Fish Oils inhibits the reaction [Carbon Tetrachloride results in increased expression of TGFB1 protein]] (PMID 24144775)

Effects on cell and tissue processes:
- [the compound results in decreased activity of AGTR1 protein] inhibits the reaction [Hydrogen Peroxide results in increased apoptotic process], in Carotid Arteries, Endothelial Cells (PMID 15867141)
- the compound inhibits the reaction [Fish Oils inhibits the reaction [Carbon Tetrachloride results in decreased glutathione biosynthetic process]], in Liver (PMID 24144775)
- the compound results in decreased membrane lipid catabolic process, in Spinal Cord (PMID 20638619)
- the compound results in decreased regulation of blood pressure, in Blood Vessels (PMID 17170375, 18937099, 19763130)
- [Pravastatin co-treated with the compound] results in decreased regulation of blood pressure, in Blood Vessels (PMID 17170375)
- the compound results in decreased regulation of organ growth, in Heart (PMID 17170375)
- the compound results in decreased regulation of organ growth, in Heart Ventricles (PMID 19171689)
- [the compound co-treated with azelnidipine] results in decreased response to oxidative stress, in Aorta (PMID 21273789)
- [the compound co-treated with azelnidipine] results in decreased response to oxidative stress, in Kidney Glomerulus (PMID 21273789)
- the compound results in decreased response to oxidative stress, in Spinal Cord (PMID 20638619)
- the compound results in decreased response to oxidative stress, in Brain (PMID 19763130)
- the compound inhibits the reaction [Fish Oils inhibits the reaction [Carbon Tetrachloride results in decreased superoxide dismutase activity]], in Liver (PMID 24144775)
- the compound affects the reaction [Acetylcholine results in increased vasodilation], in Blood Vessels (PMID 17170375)

Compound: olmesartan (MeSH C437965)
